Curated lipid reactions of one Homo sapiens enzyme (SwissLipids):

1. tetradecanoyl-CoA + 1-(9Z-octadecenoyl)-sn-glycero-3-phosphate => 1-(9Z-octadecenoyl)-2-tetradecanoyl-sn-glycero-3-phosphate + CoA (RHEA:37172)
2. 1-(9Z-octadecenoyl)-sn-glycero-3-phosphate + pentadecanoyl-CoA => CoA + 1-(9Z-octadecenoyl)-2-pentadecanoyl-sn-glycero-3-phosphate (RHEA:37176)
3. octadecanoyl-CoA + 1-(9Z-octadecenoyl)-sn-glycero-3-phosphate => 1-(9Z-octadecenoyl)-2-octadecanoyl-sn-glycero-3-phosphate + CoA (RHEA:37148)
4. 1-(9Z-octadecenoyl)-sn-glycero-3-phosphate + nonadecanoyl-CoA => 1-(9Z-octadecenoyl)-2-nonadecanoyl-sn-glycero-3-phosphate + CoA (RHEA:37596)
5. 1-(9Z-octadecenoyl)-sn-glycero-3-phosphoethanolamine + (9Z)-octadecenoyl-CoA => 1,2-di-(9Z-octadecenoyl)-sn-glycero-3-phosphoethanolamine + CoA (RHEA:37500)
6. (9Z)-octadecenoyl-CoA + 1-(9Z-octadecenoyl)-sn-glycero-3-phosphocholine => CoA + 1,2-di-(9Z-octadecenoyl)-sn-glycero-3-phosphocholine (RHEA:37388)
7. 1-(9Z-octadecenoyl)-sn-glycero-3-phospho-1D-myo-inositol + (5Z,8Z,11Z,14Z)-eicosatetraenoyl-CoA => 1-(9Z-octadecenoyl)-2-(5Z,8Z,11Z,14Z-eicosatetraenoyl)-sn-glycero-3-phospho-1D-myo-inositol + CoA (RHEA:42217)
8. 1-(9Z-octadecenoyl)-sn-glycero-3-phospho-L-serine + (9Z)-octadecenoyl-CoA => CoA + 1,2-di-(9Z-octadecenoyl)-sn-glycero-3-phospho-L-serine (RHEA:37408)
9. (5Z,8Z,11Z,14Z)-eicosatetraenoyl-CoA + 1-(9Z-octadecenoyl)-sn-glycero-3-phospho-L-serine => 1-(9Z-octadecenoyl)-2-(5Z,8Z,11Z,14Z-eicosatetraenoyl)-sn-glycero-3-phospho-L-serine + CoA (RHEA:37380)
10. (9Z)-octadecenoyl-CoA + 1-hexadecanoyl-sn-glycero-3-phosphate => CoA + 1-hexadecanoyl-2-(9Z-octadecenoyl)-sn-glycero-3-phosphate (RHEA:33188)
11. 1-heptadecanoyl-sn-glycero-3-phosphate + (9Z)-octadecenoyl-CoA => 1-heptadecanoyl-2-(9Z-octadecenoyl)-sn-glycero-3-phosphate + CoA (RHEA:37152)
12. 1-(5Z,8Z,11Z,14Z-eicosatetraenoyl)-sn-glycero-3-phosphate + (9Z)-octadecenoyl-CoA => CoA + 1-(5Z,8Z,11Z,14Z-eicosatetraenoyl)-2-(9Z-octadecenoyl)-sn-glycero-3-phosphate (RHEA:37456)
13. (9Z)-octadecenoyl-CoA + 1-octadecanoyl-sn-glycero-3-phosphate => CoA + 1-octadecanoyl-2-(9Z-octadecenoyl)-sn-glycero-3-phosphate (RHEA:37164)
14. 1-(9Z-octadecenoyl)-sn-glycero-3-phosphate + (5Z,8Z,11Z,14Z)-eicosatetraenoyl-CoA => 1-(9Z-octadecenoyl)-2-(5Z,8Z,11Z,14Z-eicosatetraenoyl)-sn-glycero-3-phosphate + CoA (RHEA:37444)
15. heptadecanoyl-CoA + 1-(9Z-octadecenoyl)-sn-glycero-3-phosphate => CoA + 1-(9Z-octadecenoyl)-2-heptadecanoyl-sn-glycero-3-phosphate (RHEA:37156)
16. (5Z,8Z,11Z,14Z)-eicosatetraenoyl-CoA + 1-(9Z-octadecenoyl)-sn-glycero-3-phosphocholine => CoA + 1-(9Z-octadecenoyl)-2-(5Z,8Z,11Z,14Z-eicosatetraenoyl)-sn-glycero-3-phosphocholine (RHEA:37396)
17. 1-(9Z-octadecenoyl)-sn-glycero-3-phosphate + (9Z)-octadecenoyl-CoA => CoA + 1,2-di-(9Z-octadecenoyl)-sn-glycero-3-phosphate (RHEA:37132)
18. hexadecanoyl-CoA + 1-(9Z-octadecenoyl)-sn-glycero-3-phosphate => 1-hexadecanoyl-2-(9Z-octadecenoyl)-sn-glycero-3-phosphate + CoA (RHEA:42593)

Together, these records describe AGPAT5 (1-acyl-sn-glycerol-3-phosphate acyltransferase epsilon, Q9NUQ2), Homo sapiens.